3-oxo-24-ethyl-cholest-4-en-26-oate (cpd24054) in ModelSEED biochemistry

formula C29H45O3, charge -1, mass 442.0; SMILES CC[C@H](CC[C@@H](C)[C@H]1CC[C@H]2[C@@H]3CC=C4CC(=O)CC[C@]4(C)[C@H]3CC[C@]12C)C(C)C(=O)[O-]; InChIKey PKUWXCMTTHAJCJ-QOBXYLSWSA-M

MetaCyc CPD-13803

Formed in:
- H2O + NAD + 3-oxo-24-ethyl-26-al-cholest-4-ene => NADH + 2 H+ + 3-oxo-24-ethyl-cholest-4-en-26-oate (rxn23181, EC 1.2.1.-)
Consumed in:
- ATP + CoA + 3-oxo-24-ethyl-cholest-4-en-26-oate <=> PPi + AMP + 3-oxo-24-ethyl-cholest-4-en-26-oyl-CoA (rxn23180, EC 6.2.1.-)